2,2',4,4',5-brominated diphenyl ether
Gammarus pulex, Comparative Toxicogenomics Database, MeSH C477694

Effects on cell and tissue processes:
- 2,2',4,4',5-brominated diphenyl ether results in decreased cellular response to xenobiotic stimulus (PMID 25732806)
- 2,2',4,4',5-brominated diphenyl ether results in increased glutathione peroxidase activity (PMID 25732806)
- 2,2',4,4',5-brominated diphenyl ether affects glutathione transferase activity (PMID 25732806)
